Mechanisms for leaf color changes in Osmanthus fragrans ‘Ziyan Gongzhu’ using physiology, transcriptomics and metabolomics
Mechanisms for leaf color changes in Osmanthus fragrans ‘Ziyan Gongzhu’ using physiology, transcriptomics and metabolomics. Peng Guo, et al. BMC Plant Biol. 2023;23:453. PMC10523669, F16

Expression profiles of the DEGs and accumulation of the DAMs involved in carotenoid metabolic pathway in leaves of ‘Ziyan Gongzhu’ at the four developmental stages. The scale bar represents the changes of gene expression pattern/metabolite accumulation: red/yellow rectangle indicates upregulated expression pattern, blue rectangle indicates downregulated expression pattern, and the white rectangle indicates gene or metabolite whose expression and accumulation did not change. The normalized signal intensity ranged from -1.0 to 1.0, which was consistent with color changes from blue to red/yellow. (T1: purple red leaf (RHS 67A), T2: light purple leaf (RHS 65A), T3: yellow green leaf (RHS 1C), T4: dark green leaf (RHS N137A)
